MNXR176222: RXN-11947.c

Reaction: 4alpha-formyl,4beta,14alpha-dimethyl-9beta,19-cyclo-5alpha-cholest-24-en-3beta-ol + FERROCYTOCHROME-B5 + NAD(+) + 2 H2O = NADH + 30-hydroxycycloartenol + FERRICYTOCHROME-B5 + O2
Not balanced or not checked.
EC numbers: 1.14.13.-

The same reaction in each source database:
- ModelSEED rxn22257 (RXN-11947.c): NADH + O2 + H+ + 30-hydroxycycloartenol + FERRICYTOCHROME-B5 = 2 H2O + NAD + 4alpha-formyl,4beta,14alpha-dimethyl-9beta,19-cyclo-5alpha-cholest-24-en-3beta-ol + FERROCYTOCHROME-B5
